MNXR96997: D-cysteine transport via diffusion (extracellular to periplasm)

Reaction: D-cysteine [side 1] = D-cysteine [side 2]
Mass and charge balanced. Transport between compartments.

The same reaction in each source database:
- BiGG CYSDtex (D-cysteine transport via diffusion (extracellular to periplasm)): D-Cysteine [periplasm] = D-Cysteine [extracellular]
- BiGG EX_cys__D_e (D-Cysteine exchange): D-Cysteine [model boundary] = D-Cysteine [extracellular]
- ModelSEED rxn08283 (D-cysteine transport via diffusion (extracellular to periplasm); CYSDtex; D-cysteine transport via diffusion): D-Cysteine [inside] = D-Cysteine [outside]
- ModelSEED rxn32223 (D-cysteine transport via diffusion; TR_met731_c_r): D-Cysteine [inside] = D-Cysteine [outside]
